Organism: Homo sapiens

Complexes listed under this subunit:
- [this subunit] x2 [PDB; PDB:4god, PDB:4cpg, PDB:4gof, PDB:4goe, PDB:2vyi]
- HT_DM_Cluster452: [this subunit], DNAJC5G, SGTB, DNAJA3, DNAJC5, DNAJC5B [Compleat; PMID 22036573]

Subunit: SGTA